Pathway: Amino-acid degradation
Organism: Escherichia coli O17:K52:H18 (strain UMN026 / ExPEC)

Class: Amino-acid degradation

Member: Glutarate 2-hydroxylase, gene glaH (ECUMN_2983), UniProt B7N6P3, EC 1.14.11.64
  glutarate + 2-oxoglutarate + O2 => (S)-2-hydroxyglutarate + succinate + CO2 [RHEA:13821]
  Cofactors: Fe(2+)
  Evidence for the pathway: by sequence model
Member: Gamma-aminobutyraldehyde dehydrogenase, gene patD (ECUMN_1692), UniProt B7N4K1, EC 1.2.1.19, 1.2.1.-
  4-aminobutanal + NAD(+) + H2O => 4-aminobutanoate + NADH + 2 H(+) [RHEA:19105]
  5-aminopentanal + NAD(+) + H2O => 5-aminopentanoate + NADH + 2 H(+) [RHEA:61632]
  Evidence for the pathway: by sequence model
Member: L-2-hydroxyglutarate dehydrogenase, gene ygaF (ECUMN_2984), UniProt B7N6P4, EC 1.1.5.13
  (S)-2-hydroxyglutarate + a quinone = a quinol + 2-oxoglutarate [RHEA:58664]
  Cofactors: FAD
  Location: Cell inner membrane
  Evidence for the pathway: by sequence model
